HNRNPU: innate immunity interactions
Curated in InnateDB. Organism: Homo sapiens.

- ADRB2 interacts with HNRNPU (physical association). coimmunoprecipitation, epithelial cell, embryonic kidney cell line, PMID 23798571; affinity chromatography technology, PMID 23798571
- BTRC interacts with HNRNPU (physical association). anti tag coimmunoprecipitation, kidney cell line, PMID 11850407; affinity chromatography technology, PMID 20797629
- CDKN2A interacts with HNRNPU (physical association). coimmunoprecipitation, epithelial cell, embryonic kidney cell line, PMID 21988832; affinity chromatography technology, PMID 21988832
- Complex of 3 interactors (physical association). affinity chromatography technology, kidney cell line, PMID 11850407
- Complex of 3 interactors (physical association). anti tag coimmunoprecipitation, kidney cell line, PMID 11850407
- Complex of 4 interactors (physical association). anti tag coimmunoprecipitation, kidney cell line, PMID 11850407
- EED interacts with HNRNPU (physical association). anti bait coimmunoprecipitation, epithelial cell, prostate gland, PMID 24457600; affinity chromatography technology, PMID 24457600
- HNRNPU interacts with CUL1 (physical association). coimmunoprecipitation, epithelial cell, cervical cancer cell line, PMID 11850407; affinity chromatography technology, PMID 21145461
- ISG15 interacts with HNRNPU (physical association). affinity chromatography technology, PMID 16009940; unspecified method, epithelial cell, cervical cancer cell line, PMID 16009940
- MECOM interacts with HNRNPU (physical association). anti bait coimmunoprecipitation, epithelial cell, ovary adenocarcinoma cell line, PMID 23858473
- RNF2 interacts with HNRNPU (physical association). anti bait coimmunoprecipitation, epithelial cell, prostate gland, PMID 24457600; affinity chromatography technology, PMID 24457600
- Ubiquitination reaction involving NFKBIA and HNRNPU (ubiquitination reaction; HNRNPU as enzyme, NFKBIA as enzyme target). enzymatic study, epithelial cell, cervical cancer cell line, PMID 11850407